SNR189 (SGD:S000007314)
Organism: Saccharomyces cerevisiae S288C
Type: Gene Ontology causal activity model

Annotated activities:
- SNR189 acts in snoRNA guided rRNA pseudouridine synthesis [mutant phenotype: PMID 15306656]
- SNR189 has rRNA pseudouridylation guide activity [mutant phenotype: PMID 15306656]
Other statements:
- SNR189 (located in nucleolus) [curator inference: PMID 15923376]
- SNR189 (part of box H/ACA snoRNP complex) [physical interaction: PMID 15923376]